Category: Glanzmann Thrombasthenia, Autosomal Dominant
Organism: Homo sapiens
Source: DisGeNet, disease

Members (2):
- ITGA2B, ITGB3